Protoheme biosynthesis in Streptococcus pneumoniae (strain ATCC 700669 / Spain 23F-1)

Class: Porphyrin-containing compound metabolism

Member: Coproporphyrin III ferrochelatase, gene cpfC (SPN23F09340), UniProt B8ZPG2, EC 4.99.1.9
  coproporphyrin III + Fe(2+) => Fe-coproporphyrin III + 2 H(+) [RHEA:49572]
  Location: Cytoplasm
  Function: Involved in coproporphyrin-dependent heme b biosynthesis. Catalyzes the insertion of ferrous iron into coproporphyrin III to form Fe-coproporphyrin III.
  Evidence for the pathway: by sequence model
